Curated chemical-gene interactions, Comparative Toxicogenomics Database (part 1 of 2)
Organism: Rattus norvegicus

The compound results in decreased expression of mRNA:
- Asic3, Atp2a2, Bckdk, Calr, Ccnd1, Crhr2, Cxcl10, Cxcl2, Dad1, Dbi, Dnaja1, Gng5, Gnrh1, Hnf4a, Hoxa4, Hsp90b1, Hspa5, Htt, Hyou1, Klk1b3, Lhx5, Lum, Mbp, Mdm2, Me1, Ngf, Nos3, Nrp2, P4hb, Pdia3, Pdia4, Pgrmc1, Pip, Plat, Prdx1, Prkar1a, Slco1a4, Smad2, Tspo (PMID 15686871)
- Odc1 (PMID 17420220)
- Scgb2a1 (PMID 15590119)

The compound results in increased expression of mRNA:
- Abcb4, Adh4, Ak3, Apex1, Ar, Bax, Ccne1, Cpd, Cyp11a1, Dbh, Drd1, Krt18, Mapk1, Mgp, Nat2, Ncan, Nfix, Nr2f6, Pdcd2, Pten, Rbl2, Sult1b1, Tuba1a (PMID 15686871)
- C3 (PMID 17420220)
- Clu (PMID 12563111)

The compound results in increased expression of protein:
- Fshb, Lhb (PMID 12563111)

The compound binds to protein:
- Ar (PMID 14565775)

Interactions in context:
- [Dibutyl Phthalate co-treated with Diethylhexyl Phthalate co-treated with vinclozolin co-treated with prochloraz co-treated with the compound co-treated with Linuron co-treated with epoxiconazole co-treated with Dichlorodiphenyl Dichloroethylene] results in decreased expression of ACTN1 mRNA (PMID 25607892)
- [Diethylhexyl Phthalate co-treated with the compound] results in decreased expression of AMH mRNA (PMID 34051340)
- the compound binds to and results in decreased activity of AR protein (PMID 18315717)
- [Dibutyl Phthalate co-treated with Diethylhexyl Phthalate co-treated with vinclozolin co-treated with prochloraz co-treated with the compound co-treated with Linuron co-treated with epoxiconazole co-treated with Dichlorodiphenyl Dichloroethylene] results in decreased expression of BACE1 mRNA (PMID 25607892)
- [Dibutyl Phthalate co-treated with Diethylhexyl Phthalate co-treated with vinclozolin co-treated with prochloraz co-treated with the compound co-treated with Linuron co-treated with epoxiconazole co-treated with Dichlorodiphenyl Dichloroethylene] results in increased expression of BACE2 mRNA (PMID 25607892)
- [Dibutyl Phthalate co-treated with Diethylhexyl Phthalate co-treated with vinclozolin co-treated with prochloraz co-treated with the compound co-treated with Linuron co-treated with epoxiconazole co-treated with Dichlorodiphenyl Dichloroethylene] results in decreased expression of BDNF mRNA (PMID 25607892)
- [Dibutyl Phthalate co-treated with Diethylhexyl Phthalate co-treated with vinclozolin co-treated with prochloraz co-treated with the compound co-treated with Linuron co-treated with epoxiconazole co-treated with Dichlorodiphenyl Dichloroethylene] results in increased expression of BSN mRNA (PMID 25607892)
- [vinclozolin co-treated with the compound co-treated with Flutamide] results in increased expression of C3 mRNA (PMID 17420220)
- [Dibutyl Phthalate co-treated with Diethylhexyl Phthalate co-treated with vinclozolin co-treated with prochloraz co-treated with the compound co-treated with Linuron co-treated with epoxiconazole co-treated with Dichlorodiphenyl Dichloroethylene] results in increased expression of CACNA1A mRNA (PMID 25607892)
- [Dibutyl Phthalate co-treated with Diethylhexyl Phthalate co-treated with vinclozolin co-treated with prochloraz co-treated with the compound co-treated with Linuron co-treated with epoxiconazole co-treated with Dichlorodiphenyl Dichloroethylene] results in increased expression of CACNA1B mRNA (PMID 25607892)
- [Dibutyl Phthalate co-treated with Diethylhexyl Phthalate co-treated with vinclozolin co-treated with prochloraz co-treated with the compound co-treated with Linuron co-treated with epoxiconazole co-treated with Dichlorodiphenyl Dichloroethylene] results in increased expression of CACNA1C mRNA (PMID 25607892)
- [Dibutyl Phthalate co-treated with Diethylhexyl Phthalate co-treated with vinclozolin co-treated with prochloraz co-treated with the compound co-treated with Linuron co-treated with epoxiconazole co-treated with Dichlorodiphenyl Dichloroethylene] results in increased expression of CACNA1D mRNA (PMID 25607892)
- [Dibutyl Phthalate co-treated with Diethylhexyl Phthalate co-treated with vinclozolin co-treated with prochloraz co-treated with the compound co-treated with Linuron co-treated with epoxiconazole co-treated with Dichlorodiphenyl Dichloroethylene] results in increased expression of CACNA1G mRNA (PMID 25607892)
- [Dibutyl Phthalate co-treated with Diethylhexyl Phthalate co-treated with vinclozolin co-treated with prochloraz co-treated with the compound co-treated with Linuron co-treated with epoxiconazole co-treated with Dichlorodiphenyl Dichloroethylene] results in decreased expression of CACNA1I mRNA (PMID 25607892)
- [Dibutyl Phthalate co-treated with Diethylhexyl Phthalate co-treated with vinclozolin co-treated with prochloraz co-treated with the compound co-treated with Linuron co-treated with epoxiconazole co-treated with Dichlorodiphenyl Dichloroethylene] affects the expression of CACNA2D3 mRNA (PMID 25607892)
- [Dibutyl Phthalate co-treated with Diethylhexyl Phthalate co-treated with vinclozolin co-treated with prochloraz co-treated with the compound co-treated with Linuron co-treated with epoxiconazole co-treated with Dichlorodiphenyl Dichloroethylene] results in increased expression of CACNB1 mRNA (PMID 25607892)
- [Dibutyl Phthalate co-treated with Diethylhexyl Phthalate co-treated with vinclozolin co-treated with prochloraz co-treated with the compound co-treated with Linuron co-treated with epoxiconazole co-treated with Dichlorodiphenyl Dichloroethylene] results in increased expression of CACNB3 mRNA (PMID 25607892)
- [Dibutyl Phthalate co-treated with Diethylhexyl Phthalate co-treated with vinclozolin co-treated with prochloraz co-treated with the compound co-treated with Linuron co-treated with epoxiconazole co-treated with Dichlorodiphenyl Dichloroethylene] results in decreased expression of CACNG2 mRNA (PMID 25607892)
- [Dibutyl Phthalate co-treated with Diethylhexyl Phthalate co-treated with vinclozolin co-treated with prochloraz co-treated with the compound co-treated with Linuron co-treated with epoxiconazole co-treated with Dichlorodiphenyl Dichloroethylene] results in decreased expression of CACNG6 mRNA (PMID 25607892)
- [Dibutyl Phthalate co-treated with Diethylhexyl Phthalate co-treated with vinclozolin co-treated with prochloraz co-treated with the compound co-treated with Linuron co-treated with epoxiconazole co-treated with Dichlorodiphenyl Dichloroethylene] results in increased expression of CACNG7 mRNA (PMID 25607892)
- [Dibutyl Phthalate co-treated with Diethylhexyl Phthalate co-treated with vinclozolin co-treated with prochloraz co-treated with the compound co-treated with Linuron co-treated with epoxiconazole co-treated with Dichlorodiphenyl Dichloroethylene] results in decreased expression of CADM1 mRNA (PMID 25607892)
- [Dibutyl Phthalate co-treated with Diethylhexyl Phthalate co-treated with vinclozolin co-treated with prochloraz co-treated with the compound co-treated with Linuron co-treated with epoxiconazole co-treated with Dichlorodiphenyl Dichloroethylene] results in increased expression of CAMK2B mRNA (PMID 25607892)
- [Dibutyl Phthalate co-treated with Diethylhexyl Phthalate co-treated with vinclozolin co-treated with prochloraz co-treated with the compound co-treated with Linuron co-treated with epoxiconazole co-treated with Dichlorodiphenyl Dichloroethylene] affects the expression of CAMK2G mRNA (PMID 25607892)
- [Dibutyl Phthalate co-treated with Diethylhexyl Phthalate co-treated with vinclozolin co-treated with prochloraz co-treated with the compound co-treated with Linuron co-treated with epoxiconazole co-treated with Dichlorodiphenyl Dichloroethylene] results in decreased expression of CD44 mRNA (PMID 25607892)
- [Dibutyl Phthalate co-treated with Diethylhexyl Phthalate co-treated with vinclozolin co-treated with prochloraz co-treated with the compound co-treated with Linuron co-treated with epoxiconazole co-treated with Dichlorodiphenyl Dichloroethylene] results in increased expression of CD81 mRNA (PMID 25607892)
- [Dibutyl Phthalate co-treated with Diethylhexyl Phthalate co-treated with vinclozolin co-treated with prochloraz co-treated with the compound co-treated with Linuron co-treated with epoxiconazole co-treated with Dichlorodiphenyl Dichloroethylene] results in increased expression of CHGA mRNA (PMID 25607892)
- [vinclozolin co-treated with the compound] results in increased expression of CLU mRNA (PMID 12563111)
- [Dibutyl Phthalate co-treated with Diethylhexyl Phthalate co-treated with vinclozolin co-treated with prochloraz co-treated with the compound co-treated with Linuron co-treated with epoxiconazole co-treated with Dichlorodiphenyl Dichloroethylene] results in decreased expression of CYP19A1 mRNA (PMID 25607892)
- [Dibutyl Phthalate co-treated with Diethylhexyl Phthalate co-treated with vinclozolin co-treated with prochloraz co-treated with the compound co-treated with Linuron co-treated with epoxiconazole co-treated with Dichlorodiphenyl Dichloroethylene] results in decreased expression of DCC mRNA (PMID 25607892)
- [Dibutyl Phthalate co-treated with Diethylhexyl Phthalate co-treated with vinclozolin co-treated with prochloraz co-treated with the compound co-treated with Linuron co-treated with epoxiconazole co-treated with Dichlorodiphenyl Dichloroethylene] results in decreased expression of DLG1 mRNA (PMID 25607892)
- [Dibutyl Phthalate co-treated with Diethylhexyl Phthalate co-treated with vinclozolin co-treated with prochloraz co-treated with the compound co-treated with Linuron co-treated with epoxiconazole co-treated with Dichlorodiphenyl Dichloroethylene] affects the expression of DLG4 mRNA (PMID 25607892)
- [Dibutyl Phthalate co-treated with Diethylhexyl Phthalate co-treated with vinclozolin co-treated with prochloraz co-treated with the compound co-treated with Linuron co-treated with epoxiconazole co-treated with Dichlorodiphenyl Dichloroethylene] results in increased expression of DLG4 mRNA (PMID 25607892)
- [Dibutyl Phthalate co-treated with Diethylhexyl Phthalate co-treated with vinclozolin co-treated with prochloraz co-treated with the compound co-treated with Linuron co-treated with epoxiconazole co-treated with Dichlorodiphenyl Dichloroethylene] results in increased expression of DLGAP3 mRNA (PMID 25607892)
- [Dibutyl Phthalate co-treated with Diethylhexyl Phthalate co-treated with vinclozolin co-treated with prochloraz co-treated with the compound co-treated with Linuron co-treated with epoxiconazole co-treated with Dichlorodiphenyl Dichloroethylene] results in increased expression of DLGAP4 mRNA (PMID 25607892)
- [Dibutyl Phthalate co-treated with Diethylhexyl Phthalate co-treated with vinclozolin co-treated with prochloraz co-treated with the compound co-treated with Linuron co-treated with epoxiconazole co-treated with Dichlorodiphenyl Dichloroethylene] results in increased expression of DOC2A mRNA (PMID 25607892)
- [Dibutyl Phthalate co-treated with Diethylhexyl Phthalate co-treated with vinclozolin co-treated with prochloraz co-treated with the compound co-treated with Linuron co-treated with epoxiconazole co-treated with Dichlorodiphenyl Dichloroethylene] results in decreased expression of DPP10 mRNA (PMID 25607892)
- [Dibutyl Phthalate co-treated with Diethylhexyl Phthalate co-treated with vinclozolin co-treated with prochloraz co-treated with the compound co-treated with Linuron co-treated with epoxiconazole co-treated with Dichlorodiphenyl Dichloroethylene] results in increased expression of DPP6 mRNA (PMID 25607892)
- [Dibutyl Phthalate co-treated with Diethylhexyl Phthalate co-treated with vinclozolin co-treated with prochloraz co-treated with the compound co-treated with Linuron co-treated with epoxiconazole co-treated with Dichlorodiphenyl Dichloroethylene] results in decreased expression of DPYD mRNA (PMID 25607892)
- [Dibutyl Phthalate co-treated with Diethylhexyl Phthalate co-treated with vinclozolin co-treated with prochloraz co-treated with the compound co-treated with Linuron co-treated with epoxiconazole co-treated with Dichlorodiphenyl Dichloroethylene] results in decreased expression of EGF mRNA (PMID 25607892)
- [Dibutyl Phthalate co-treated with Diethylhexyl Phthalate co-treated with vinclozolin co-treated with prochloraz co-treated with the compound co-treated with Linuron co-treated with epoxiconazole co-treated with Dichlorodiphenyl Dichloroethylene] results in decreased expression of EGFR mRNA (PMID 25607892)
- [Dibutyl Phthalate co-treated with Diethylhexyl Phthalate co-treated with vinclozolin co-treated with prochloraz co-treated with the compound co-treated with Linuron co-treated with epoxiconazole co-treated with Dichlorodiphenyl Dichloroethylene] results in increased expression of ERBB2 mRNA (PMID 25607892)
- [Dibutyl Phthalate co-treated with Diethylhexyl Phthalate co-treated with vinclozolin co-treated with prochloraz co-treated with the compound co-treated with Linuron co-treated with epoxiconazole co-treated with Dichlorodiphenyl Dichloroethylene] results in decreased expression of ERBB3 mRNA (PMID 25607892)
- [Dibutyl Phthalate co-treated with Diethylhexyl Phthalate co-treated with vinclozolin co-treated with prochloraz co-treated with the compound co-treated with Linuron co-treated with epoxiconazole co-treated with Dichlorodiphenyl Dichloroethylene] results in decreased expression of ERBB4 mRNA (PMID 25607892)
- [Dibutyl Phthalate co-treated with Diethylhexyl Phthalate co-treated with vinclozolin co-treated with prochloraz co-treated with the compound co-treated with Linuron co-treated with epoxiconazole co-treated with Dichlorodiphenyl Dichloroethylene] results in increased expression of ERBB4 mRNA (PMID 25607892)
- [Dibutyl Phthalate co-treated with Diethylhexyl Phthalate co-treated with vinclozolin co-treated with prochloraz co-treated with the compound co-treated with Linuron co-treated with epoxiconazole co-treated with Dichlorodiphenyl Dichloroethylene] results in increased expression of FMR1 mRNA (PMID 25607892)
- [vinclozolin co-treated with the compound] results in increased expression of FSHB protein (PMID 12563111)
- [Dibutyl Phthalate co-treated with Diethylhexyl Phthalate co-treated with vinclozolin co-treated with prochloraz co-treated with the compound co-treated with Linuron co-treated with epoxiconazole co-treated with Dichlorodiphenyl Dichloroethylene] results in increased expression of FYN mRNA (PMID 25607892)
- [Dibutyl Phthalate co-treated with Diethylhexyl Phthalate co-treated with vinclozolin co-treated with prochloraz co-treated with the compound co-treated with Linuron co-treated with epoxiconazole co-treated with Dichlorodiphenyl Dichloroethylene] results in decreased expression of GABRA4 mRNA (PMID 25607892)
- [Dibutyl Phthalate co-treated with Diethylhexyl Phthalate co-treated with vinclozolin co-treated with prochloraz co-treated with the compound co-treated with Linuron co-treated with epoxiconazole co-treated with Dichlorodiphenyl Dichloroethylene] results in decreased expression of GABRB1 mRNA (PMID 25607892)
- [Dibutyl Phthalate co-treated with Diethylhexyl Phthalate co-treated with vinclozolin co-treated with prochloraz co-treated with the compound co-treated with Linuron co-treated with epoxiconazole co-treated with Dichlorodiphenyl Dichloroethylene] results in decreased expression of GDNF mRNA (PMID 25607892)

Compound: procymidone (MeSH C035988)
